Organism: Homo sapiens
Category: Metabolite Pathway / Drug Action

## Description
Benazepril, brand name Lotensin, belongs to the class of drugs known as angiotensin-converting enzyme (ACE) inhibitors and is used primarily to lower high blood pressure (hypertension). This drug can also be used in the treatment of congestive heart failure and type II diabetes. Benazepril is a prodrug which, following oral administration, undergoes biotransformation in vivo into its active form benazeprilat via cleavage of its ester group by the liver. Angiotensin-converting enzyme (ACE) is a component of the body's renin–angiotensin–aldosterone system (RAAS) and cleaves inactive angiotensin I into the active vasoconstrictor angiotensin II. ACE (or kininase II) also degrades the potent vasodilator bradykinin. Consequently, ACE inhibitors decrease angiotensin II concentrations and increase bradykinin concentrations resulting in blood vessel dilation and thereby lowering blood pressure.

## Reactions
1. Transport: Angiotensin-converting enzyme (ACE) => Angiotensin-converting enzyme (ACE)
2. Transport: Angiotensinogen (AGT) => Angiotensinogen (AGT)
3. Angiotensinogen (AGT) => Unknown + Angiotensin I; catalysed by Renin (REN); EC 3.4.23.15
4. Angiotensin I => Angiotensin II; catalysed by Angiotensin-converting enzyme (ACE)
5. Transport: Renin (REN) => Renin (REN)
6. Perindopril => Perindoprilat
7. Transport: Perindoprilat => Perindoprilat
8. Perindoprilat => Perindoprilat glucuronide

## Regulation
Inhibition (-): Perindoprilat; Angiotensin-converting enzyme (ACE); Perindoprilat inhbition of ACE

## Linked pathways
Perindoprilat inhbition of ACE

## Proteins
Angiotensinogen (AGT, P01019); Angiotensin-converting enzyme (ACE, P12821); Renin (REN, P00797)

## Metabolites
Angiotensin I; Angiotensin II; Perindopril; Perindoprilat; Perindoprilat glucuronide

## References
PMID 11398915, PMID 1649623, PMID 10769174, PMID 10969042, PMID 6324167, PMID 3530608, PMID 6391881, PMID 6089875, PMID 2924688, PMID 1692023, PMID 29190205, PMID 23886814, PMID 24459521, PMID 19427492

Pathway: Perindopril Action Pathway (SMP0000152, PW000230)